L-isoleucine biosynthesis in Gluconobacter oxydans (strain 621H) (Gluconobacter suboxydans)

Class: Amino-acid biosynthesis

Sub-pathway: L-isoleucine from 2-oxobutanoate
Step 2 of 4: Ketol-acid reductoisomerase (NADP(+)), gene ilvC (GOX1089), UniProt Q5FRY8, EC 1.1.1.86
  (2R)-2,3-dihydroxy-3-methylbutanoate + NADP(+) = (2S)-2-acetolactate + NADPH + H(+) [RHEA:22068]
  (2R,3R)-2,3-dihydroxy-3-methylpentanoate + NADP(+) = (S)-2-ethyl-2-hydroxy-3-oxobutanoate + NADPH + H(+) [RHEA:13493]
  Cofactors: Mg(2+)
  Function: Involved in the biosynthesis of branched-chain amino acids (BCAA). Catalyzes an alkyl-migration followed by a ketol-acid reduction of (S)-2-acetolactate (S2AL) to yield (R)-2,3-dihydroxy-isovalerate. In the isomerase reaction, S2AL is rearranged via a Mg-dependent methyl migration to produce 3-hydroxy-3-methyl-2-ketobutyrate (HMKB). In the reductase reaction, this 2-ketoacid undergoes a metal-dependent reduction by NADPH to yield (R)-2,3-dihydroxy-isovalerate.
  Evidence for the pathway: by sequence model
Step 3 of 4: Dihydroxy-acid dehydratase, gene ilvD (GOX2491), UniProt Q5FN26, EC 4.2.1.9
  (2R)-2,3-dihydroxy-3-methylbutanoate => 3-methyl-2-oxobutanoate + H2O [RHEA:24809]
  (2R,3R)-2,3-dihydroxy-3-methylpentanoate => (S)-3-methyl-2-oxopentanoate + H2O [RHEA:27694]
  Cofactors: [2Fe-2S] cluster, Mg(2+)
  Function: Functions in the biosynthesis of branched-chain amino acids. Catalyzes the dehydration of (2R,3R)-2,3-dihydroxy-3-methylpentanoate (2,3-dihydroxy-3-methylvalerate) into 2-oxo-3-methylpentanoate (2-oxo-3-methylvalerate) and of (2R)-2,3-dihydroxy-3-methylbutanoate (2,3-dihydroxyisovalerate) into 2-oxo-3-methylbutanoate (2-oxoisovalerate), the penultimate precursor to L-isoleucine and L-valine, respectively.
  Evidence for the pathway: by sequence model
